Ligand: Ach (made or released through Chat+Slc18a3)
Organism: Mus musculus

Receptors in cell-cell communication lists:
Ache (Acetylcholinesterase): listed by NeuronChatDB; Neurotransmitter
Chrm1 (Muscarinic acetylcholine receptor M1): listed by NeuronChatDB; Neurotransmitter
Chrm2 (Muscarinic acetylcholine receptor M2): listed by NeuronChatDB; Neurotransmitter
Chrm3 (Muscarinic acetylcholine receptor M3): listed by NeuronChatDB; Neurotransmitter
Chrm4 (Muscarinic acetylcholine receptor M4): listed by NeuronChatDB; Neurotransmitter
Chrm5 (Muscarinic acetylcholine receptor M5): listed by NeuronChatDB; Neurotransmitter
Chrna1 (Acetylcholine receptor subunit alpha): listed by NeuronChatDB; Neurotransmitter
Chrna10: listed by NeuronChatDB; Neurotransmitter
Chrna2 (Neuronal acetylcholine receptor subunit alpha-2): listed by NeuronChatDB; Neurotransmitter
Chrna3 (Neuronal acetylcholine receptor subunit alpha-3): listed by NeuronChatDB; Neurotransmitter
Chrna4 (Neuronal acetylcholine receptor subunit alpha-4): listed by NeuronChatDB; Neurotransmitter
Chrna5 (Neuronal acetylcholine receptor subunit alpha-5): listed by NeuronChatDB; Neurotransmitter
Chrna6 (Neuronal acetylcholine receptor subunit alpha-6): listed by NeuronChatDB; Neurotransmitter
Chrna7 (Neuronal acetylcholine receptor subunit alpha-7): listed by NeuronChatDB; Neurotransmitter
Chrna9: listed by NeuronChatDB; Neurotransmitter
Chrnb1 (Acetylcholine receptor subunit beta): listed by NeuronChatDB; Neurotransmitter
Chrnb2 (Neuronal acetylcholine receptor subunit beta-2): listed by NeuronChatDB; Neurotransmitter
Chrnb3 (Neuronal acetylcholine receptor subunit beta-3): listed by NeuronChatDB; Neurotransmitter
Chrnb4 (Neuronal acetylcholine receptor subunit beta-4): listed by NeuronChatDB; Neurotransmitter
Chrnd (Acetylcholine receptor subunit delta): listed by NeuronChatDB; Neurotransmitter
Chrne (Acetylcholine receptor subunit epsilon): listed by NeuronChatDB; Neurotransmitter
Chrng (Acetylcholine receptor subunit gamma): listed by NeuronChatDB; Neurotransmitter